Ache, acetylcholinesterase (Mus musculus)

Lipid-related gene in the LIPID MAPS Proteome Database (LMP002757). Gene ID 11423. UniProt P21836.

Synonyms: -
Map Location: 5 G2 5 76.32 cM
EC Number: 3.1.1.7
Catalytic Activity: Acetylcholine + H(2)O = choline + acetate.
Function: Terminates signal transduction at the neuromuscular junction by rapid hydrolysis of the acetylcholine released into the synaptic cleft.
Similarity: Belongs to the type-B carboxylesterase/lipase family. {ECO:0000305}.
Subcellular Location: Cell junction, synapse. Secreted. Cell membrane {ECO:0000250}; Peripheral membrane protein {ECO:0000250}.
Subcellular Location: Isoform H: Cell membrane; Lipid-anchor, GPI- anchor; Extracellular side.
Subunit: Isoform H generates GPI-anchored dimers; disulfide linked. Isoform T generates multiple structures, ranging from monomers and dimers to collagen-tailed and hydrophobic-tailed forms, in which catalytic tetramers are associated with anchoring proteins that attach them to the basal lamina or to cell membranes. In the collagen-tailed forms, isoform T subunits are associated with a specific collagen, COLQ, which triggers the formation of isoform T tetramers, from monomers and dimers (By similarity). Interacts with PRIMA1. The interaction with PRIMA1 is required to anchor it to the basal lamina of cells and organize into tetramers. {ECO:0000250, ECO:0000269 PubMed:11804574, ECO:0000269 PubMed:12505979}.
Tissue Specificity: Predominates in most expressing tissues except erythrocytes where a glycophospholipid-attached form of ACHE predominates.
KEGG pathways: Cholinergic synapse; Glycerophospholipid metabolism
GO function: acetylcholinesterase activity (IDA); carboxylic ester hydrolase activity (IBA); cholinesterase activity (IBA); laminin binding (IPI); protein self-association (IPI); serine hydrolase activity (IEA)
GO process: acetylcholine catabolic process (IDA); choline metabolic process (IBA); neurotransmitter receptor biosynthetic process (IMP); osteoblast development (IEA); protein tetramerization (IDA); receptor internalization (IMP); regulation of axonogenesis (IBA); regulation of dendrite morphogenesis (IBA); regulation of receptor recycling (IMP); retina development in camera-type eye (IMP); synapse assembly (IBA); synaptic transmission, cholinergic (IBA)
GO component: anchored component of membrane (IEA); axon (IBA); basal lamina (IDA); cell junction (IEA); cell surface (IDA); dendrite (IBA); endoplasmic reticulum lumen (IBA); extracellular space (IDA); Golgi apparatus (IEA); neuromuscular junction (IDA); perinuclear region of cytoplasm (IEA); plasma membrane (IDA); postsynaptic membrane (IBA); presynaptic membrane (IBA); synapse (IDA)
Domains: Acetylcholinesterase, tetramerisation domain; Alpha/Beta hydrolase fold; Carboxylesterase type B, active site; Carboxylesterase type B, conserved site; Carboxylesterase, type B; Cholinesterase